Penicillin and cephalosporin biosynthesis (KEGG pathway)

17 reactions in ModelSEED biochemistry, ordered through shared intermediates.

1. H2O + Cephalosporin C => Acetate + H+ + Deacetylcephalosporin C
  Cephalosporin-C acetylhdrolase, rxn02196; EC 3.1.1.41; dG'0 -7.3 +/- 0.6 kcal/mol (eQuilibrator)
2. Carbamoylphosphate + Deacetylcephalosporin C => Phosphate + O-Carbamoyl-deacetylcephalosporin C
  R05230, rxn03545; EC 2.1.3.7
3. O2 + 2-Oxoglutarate + O-Carbamoyl-deacetylcephalosporin C => CO2 + Succinate + 7a-Hydroxy-o-carbamoyl-deacetylcephalosporin C
  R05302, rxn03614
4. S-Adenosyl-L-methionine + 7a-Hydroxy-o-carbamoyl-deacetylcephalosporin C <=> S-Adenosyl-homocysteine + H+ + Cephamycin C
  R05303, rxn03615
5. 2-Oxoglutarate + Cephalosporin C <=> D-Glutamate + 7-(5-Carboxyl-5-oxopentanyl)aminocephalosporinate
  cephalosporin-C:2-oxoglutarate aminotransferase, rxn02197; EC 2.6.1.74; dG'0 -1.9 +/- 0.7 kcal/mol (eQuilibrator)
6. H2O2 + 7-(5-Carboxyl-5-oxopentanyl)aminocephalosporinate => H2O + CO2 + 7-Glutarylaminocephalosporanate
  R07401, rxn05111
7. H2O + 7-Glutarylaminocephalosporanate <=> H+ + Glutarate + 7-ACA
  (7R)-7-(4-carboxybutanamido)cephalosporanate amidohydrolase, rxn05112; EC 3.5.1.93; dG'0 0.7 +/- 0.4 kcal/mol (eQuilibrator)
8. CoA + Cephalosporin C <=> Acetyl-CoA + Deacetylcephalosporin C
  acetyl-CoA:deacetylcephalosporin-C O-acetyltransferase, rxn02198; EC 2.3.1.175; dG'0 -0.1 +/- 0.6 kcal/mol (eQuilibrator)
9. H2O + O2 + Cephalosporin C => NH3 + H2O2 + 7-(5-Carboxyl-5-oxopentanyl)aminocephalosporinate
  cephalosporin C:oxygen oxidoreductase (deaminating), rxn05110; EC 1.4.3.3
10. Isopenicillin N <=> Penicillin N
  R04147, rxn02896; EC 5.1.1.17; dG'0 0.0 +/- 0.0 kcal/mol (eQuilibrator)
11. O2 + 2-Oxoglutarate + Penicillin N => H2O + CO2 + Succinate + DAOC
  penicillin-N,2-oxoglutarate:oxygen oxidoreductase (ring-expanding), rxn03613; EC 1.14.20.1
12. O2 + 2-Oxoglutarate + DAOC => CO2 + Succinate + Deacetylcephalosporin C
  R05229, rxn03544; EC 1.14.11.26
13. H2O + 3 ATP + L-Cysteine + L-Valine + L-2-Aminoadipate => 3 PPi + 3 AMP + 3 H+ + ACV
  L-2-aminohexanedioate:L-cysteine:L-valine ligase (AMP-forming, valine-inverting), rxn03326; EC 6.3.2.26
14. O2 + ACV => 2 H2O + Isopenicillin N
  R04872, rxn03327; EC 1.21.3.1
15. H2O + Isopenicillin N + Acyl-CoA <=> CoA + H+ + L-2-Aminoadipate + Penam
  Acyl-CoA:isopenicillin N N-acyltransferase, rxn07098; EC 2.3.1.164
16. H2O + Penam <=> Carboxylic acid + 6-Aminopenicillanate
  Penicillin amidohydrolase, rxn06112; EC 3.5.1.11
17. H2O + Penam <=> H+ + Penicilloic acid
  Penicillin hydrolase, rxn07099; EC 3.5.2.6